Kinetic measurements of one enzymatic reaction
Chromobacterium violaceum: 3',5'-nucleoside bisphosphate phosphatase (EC 3.1.3.97), CV_1693 (Q7NXD4). Source: Prospecting for unannotated enzymes: discovery of a 3',5'-nucleotide bisphosphate phosphatase within the amidohydrolase superfamily (PMID 24401123).
  - forward direction; pH 7.5, 30 °C; kcat 22 ± 1 s^-1, Km(Adenosine 3',5'-bisphosphate) 1.55e-05 ± 2.4e-06 M, kcat/Km(Adenosine 3',5'-bisphosphate) 1.4e+06 ± 2e+05 M^-1 s^-1
Escherichia coli: 3'(2'),5'-bisphosphate nucleotidase (EC 3.1.3.7), cysQ (P22255). Source: Cloning and characterization of a mammalian lithium-sensitive bisphosphate 3'-nucleotidase inhibited by inositol 1,4-bisphosphate (PMID 10224133).
  - forward direction; cofactor Mg2+; recombinant; pH 7.5, 37 °C; concentration(Mg2+) 0.003 M, kcat/Km(Adenosine 3',5'-bisphosphate) 2.3e+07 M^-1 s^-1, Km(Adenosine 3',5'-bisphosphate) 1.1e-06 M
Escherichia coli: 3'(2'),5'-bisphosphate nucleotidase (EC 3.1.3.7), cysQ (P22255). Source: NADP(H) phosphatase activities of archaeal inositol monophosphatase and eubacterial 3'-phosphoadenosine 5'-phosphate phosphatase (PMID 17616624).
  - forward direction; rate law Michaelis-Menten; recombinant; pH 8, 37 °C; Km(Adenosine 3',5'-bisphosphate) 0.00024 ± 6e-05 M, kcat 11.4 ± 1.8 s^-1, kcat/Km(Adenosine 3',5'-bisphosphate) 5.27e+04 ± 1.55e+04 M^-1 s^-1
  - forward direction; inhibited by LiCl; IC50(LiCl) 5e-05 M
Mus musculus: 3'(2'),5'-bisphosphate nucleotidase (EC 3.1.3.7), Bpnt2 (Q80V26). Source: A role for a lithium-inhibited Golgi nucleotidase in skeletal development and sulfation (PMID 18695242).
  - forward direction; rate law Michaelis-Menten; recombinant; 37 °C; Km(Adenosine 3',5'-bisphosphate) 2.1e-05 M, concentration(Adenosine 3',5'-bisphosphate) 9.5e-06 to 7.6e-05 M, Vmax 0.0001583 mol s^-1 g^-1
  - forward direction; concentration(Adenosine 3',5'-bisphosphate) 9.5e-06 to 7.6e-05 M, Vmax 3.833e-05 mol s^-1 g^-1, Km(Adenosine 3',5'-bisphosphate) 2.28e-05 M
  - forward direction; inhibited by Li+; rate law Uncompetitive inhibition; recombinant; 37 °C; concentration(Li+) 0 to 0.001 M, Ki(Li+) 0.000174 M, concentration(Adenosine 3',5'-bisphosphate) 9.5e-06 to 7.6e-05 M
  - forward direction; inhibited by Li+; Ki(Li+) 0.0002108 M, concentration(Adenosine 3',5'-bisphosphate) 9.5e-06 to 7.6e-05 M, concentration(Li+) 0 to 0.001 M
Mus musculus: 3'(2'),5'-bisphosphate nucleotidase (EC 3.1.3.7), Bpnt1 (Q9Z0S1). Source: Cloning and characterization of a mammalian lithium-sensitive bisphosphate 3'-nucleotidase inhibited by inositol 1,4-bisphosphate (PMID 10224133).
  - forward direction; cofactor Mg2+; rate law Michaelis-Menten; recombinant; pH 7.5, 37 °C; Km(Adenosine 3',5'-bisphosphate) 5.2e-07 M, kcat/Km(Adenosine 3',5'-bisphosphate) 4.4e+07 to 5e+07 M^-1 s^-1, concentration(Mg2+) 0.003 M, Vmax 0.0007 mol s^-1 g^-1, concentration(Adenosine 3',5'-bisphosphate) 0 to 1.5e-06 M
  - forward direction; inhibited by 3'-Phosphoadenylyl sulfate; cofactor Mg2+; rate law Competitive inhibition; recombinant; pH 7.5, 37 °C; concentration(Mg2+) 0.003 M, Ki(3'-Phosphoadenylyl sulfate) 7e-07 M
  - forward direction; inhibited by Li+; cofactor Mg2+; rate law Uncompetitive inhibition; recombinant; pH 7.5, 37 °C; concentration(Adenosine 3',5'-bisphosphate) 1e-07 to 2e-06 M, concentration(Li+) 0 to 0.0012 M, concentration(Mg2+) 0.003 M, Ki(Li+) 0.000157 ± 1.7e-05 M
  - forward direction; inhibited by 1D-myo-Inositol 1,4-bisphosphate; cofactor Mg2+; rate law Competitive inhibition; recombinant; pH 7.5, 37 °C; concentration(Adenosine 3',5'-bisphosphate) 1e-07 to 2.5e-06 M, concentration(Mg2+) 0.003 M, Ki(1D-myo-Inositol 1,4-bisphosphate) 1.5e-05 ± 3e-07 M, concentration(1D-myo-Inositol 1,4-bisphosphate) 0 to 4e-05 M
  - forward direction; tissue kidney; cofactor Mg2+; rate law Michaelis-Menten; pH 7.5, 37 °C; Km(Adenosine 3',5'-bisphosphate) 4.75e-07 to 4.9e-07 M, concentration(Adenosine 3',5'-bisphosphate) 0 to 1.2e-06 M, concentration(Mg2+) 0.003 M, kcat/Km(Adenosine 3',5'-bisphosphate) 6.9e+07 M^-1 s^-1, Vmax 0.001 mol s^-1 g^-1
  - forward direction; cofactor Mg2+; rate law Hill Cooperativity; recombinant; pH 7.5, 37 °C; concentration(Adenosine 3',5'-bisphosphate) 2e-06 M, Hill coefficient(Mg2+) 1.6, concentration(Mg2+) 1e-05 to 0.0002 M
Mycoplasma pneumoniae: 3'(2'),5'-bisphosphate nucleotidase (EC 3.1.3.7), nrnA (P75144). Source: Role of RecJ-like protein with 5'-3' exonuclease activity in oligo(deoxy)nucleotide degradation (PMID 21087930).
  - forward direction; cofactor Mn2+; rate law Michaelis-Menten; recombinant; pH 7.5, 37 °C; concentration(unknown compound) 2e-10 M, kcat 0.75 ± 0.041 s^-1, kcat/Km(Adenosine 3',5'-bisphosphate) 2.3e+04 M^-1 s^-1, concentration(Mn2+) 0.005 M, Km(Adenosine 3',5'-bisphosphate) 3.2e-05 ± 3.3e-06 M, concentration(Adenosine 3',5'-bisphosphate) 5e-06 to 0.001 M
Rattus norvegicus: 3'(2'),5'-bisphosphate nucleotidase (EC 3.1.3.7).
  - forward direction; recombinant; pH 8, 30 °C; concentration(Mg2+) 0.001 M, Km(Adenosine 3',5'-bisphosphate) 2e-06 M, Vmax 1.333e-05 mol s^-1 g^-1
Rattus norvegicus: 3'(2'),5'-bisphosphate nucleotidase (EC 3.1.3.7), Bpnt1 (Q9Z1N4). Source: A novel mammalian lithium-sensitive enzyme with a dual enzymatic activity, 3'-phosphoadenosine 5'-phosphate phosphatase and inositol-polyphosphate 1-phosphatase (PMID 10347153).
  - forward direction; inhibited by Li+; cofactor Mg2+; concentration(Mg2+) 0.001 M, concentration(Li+) 0 to 0.02 M, concentration(Enzyme) 0.02 mg/ml, IC50(Li+) 0.0008 M, concentration(Adenosine 3',5'-bisphosphate) 0.0002 M
Saccharomyces cerevisiae: 3'(2'),5'-bisphosphate nucleotidase (EC 3.1.3.7), MET22 (P32179). Source: Cloning and characterization of a mammalian lithium-sensitive bisphosphate 3'-nucleotidase inhibited by inositol 1,4-bisphosphate (PMID 10224133).
  - forward direction; cofactor Mg2+; recombinant; pH 7.5, 37 °C; kcat/Km(Adenosine 3',5'-bisphosphate) 2.8e+07 M^-1 s^-1, Km(Adenosine 3',5'-bisphosphate) 7.2e-07 M, concentration(Mg2+) 0.003 M
Thermus thermophilus: 3'(2'),5'-bisphosphate nucleotidase (EC 3.1.3.7), nrnA (Q5SM25). Source: Role of RecJ-like protein with 5'-3' exonuclease activity in oligo(deoxy)nucleotide degradation (PMID 21087930).
  - forward direction; cofactor Mn2+; rate law Michaelis-Menten; recombinant; pH 7.5, 37 °C; concentration(Adenosine 3',5'-bisphosphate) 5e-06 to 0.001 M, kcat 95 ± 4.1 s^-1, kcat/Km(Adenosine 3',5'-bisphosphate) 5.3e+06 M^-1 s^-1, Km(Adenosine 3',5'-bisphosphate) 1.8e-05 ± 5.7e-06 M, concentration(unknown compound) 2e-10 M, concentration(Mn2+) 0.005 M

Reaction: H2O + Adenosine 3',5'-bisphosphate <-> Phosphate + AMP (SABIO-RK)
KEGG Reaction: R00188
MetaNetX Reaction: MNXR96321
Rhea Reaction: 10043
MetaCyc Reaction: 325-BISPHOSPHATE-NUCLEOTIDASE-RXN